Pathway figure: Pollutant Degrading Enzyme: Catalytic Mechanisms and Their Expanded Applications
Paper: Pollutant Degrading Enzyme: Catalytic Mechanisms and Their Expanded Applications. Anming Xu, et al. Molecules. 2021 Aug;26(16):4751. PMC8401168, F2

Caption: Naphthalene and biphenyl catabolic pathway enzymes and metabolites. (A) Naphthalene catalyzed by three-component NDO to cis-(1R,2S)-1,2-napthalene dihydrodiol. (B) The four enzymatic steps of the bacterial biphenyl metabolic pathway catalysis by BPDO. red, reduction; ox, oxidation.
